Automatic matches of the figure's words to Homo sapiens gene names (unchecked): IFIH1, MAVS, PLEC, MAPK8, MAPK9, MAPK10, JUN, FOS, CXCL8

Caption: Model of endothelial-derived IL-8 production induced by PCV2 in PIECs. Identification of PCV2 by RIG-I and MDA-5 activated a cascade of changes that led to the upregulation of MAVS and then stimulated the nuclei accumulation of JNK. As a result, endothelial-derived IL-8 was apparently upregulated. Knockdown of RIG-I, MDA-5 or MAVS using siRNA resulted in the negative modulation of endothelial-derived IL-8 secretion. Similar results were also obtained by the JNK inhibitor treatment. It shows that PCV2 can upregulate the production of endothelial-derived IL-8 in PIECs via the RIG-I/MDA-5/MAVS/JNK signaling pathway
Paper: Porcine circovirus type 2 upregulates endothelial-derived IL-8 production in porcine iliac artery endothelial cells via the RIG-I/MDA-5/MAVS/JNK signaling pathway. Fengyang Shi, et al. BMC Vet Res. 2020;16:265. PMC7392700, F9
Pathway figure: Endothelial-derived IL-8 production induced by PCV2 in PIECs
